Complex: Pik3ca-Pik3r1 complex
Organism: Mus musculus
Source: CORUM 5.0

Subunits:
- Pik3ca
- Pik3r1